aetokthonotoxin biosynthetic gene cluster from Aetokthonos hydrillicola Thurmond2011 (MIBiG BGC0002643)

Organism: Aetokthonos hydrillicola Thurmond2011 (NCBI taxon 2712845)
Biosynthetic class: other ('Alkaloid')
Locus: MT225528.1, positions 1-9229. Evidence linking the locus to the compound: Enzymatic assays
Annotation: completeness unknown, quality questionable.

Compounds
- aetokthonotoxin: C17H6Br5N3, 646.6479 Da; class Tryptophan-derived; moieties brominated, biindole alkaloid; SMILES N#CC1=C(N2C(Br)=C(Br)C3=C2C=CC(Br)=C3)NC4=C(Br)C=C(Br)C=C41; bioactivity: neurotoxic, anthelmintic at 40.0 nanomolar; structure evidence: X-ray crystallography [PMID 33766860]; NMR [doi:10.1021/jacs.1c12778]; database ids cyanometdb:CyanoMetDB_2448

Enzyme order: AetF/AetD/AetB/AetE/AetA => aetokthonotoxin [doi:10.1021/jacs.1c12778]

Genes, in cluster order
- aetA (QNL15171.1): flavin-dependent tryptophan halogenases. predicted role: biosynthetic, additional; domains Pyr_redox_2, Trp_halogenase
- aetB (QNL15172.1): cytochrome P450. predicted role: biosynthetic, additional; domains p450
- aetC (QNL15173.1): AetC. domain order Polyketide_cyc
- aetD (QNL15174.1): nitrile synthase
- aetE (QNL15175.1): pyridoxal phosphate (PLP)-dependent tryptophanase. domain order Beta_elim_lyase
- aetF (QNL15176.1): single-component flavin-dependent tryptophan halogenase

References: PMID 33766860, doi:10.1021/jacs.1c12778